Text mining of the figure suggests these Homo sapiens genes: MTOR, SMAD2, SMAD3, SMAD4, PTEN, CDK6, CDK4, PDK1, CDK2, ZEB2, ZEB1
Text mining of the figure suggests these Mus musculus genes: Fgf2, Mtor, Smad2, Smad3, Smad4, Pten, da, Cdk6, Cdk4, ras, Pdk1, Cdk2, Zeb2, Zeb1, pr

Caption: Cell cycle‐non specific mechanisms for the resistance to CDK4/6 inhibitors. (a) Overexpression of various factors which are upstream of the cell cycle, such as FGFR, PI3K/AKT/mTOR, and AP‐1, act as bypass pathways for the progression of the cell cycle, resulting in decreased efficacy of CDK4/6 inhibitors. Loss of ER dependence also drives cells to escape CDK4/6 inhibition. (b) TGF‐β induces the expression of several transcription factors involved in EMT via Smad and the PI3K/AKT/mTOR pathway. The cyclin‐CDK complex phosphorylates and suppresses Smad 3, recovering cell cycle arrest. In addition, inhibition of cyclin D activates autophagy, leading to the reversal of cell cycle arrest mediated by CDK4/6 inhibitors. CDK4/6 inhibitors may activate various immune‐related genes, which may also play a role in the development of resistance. Abbreviations: FGF2, fibroblast growth factor 2; FGFR1, fibroblast growth factor receptor 1; ER, estrogen receptor; TGF‐β, transforming growth factor β; MEK, Mitogen‐activated protein kinase; ERK, extracellular signal‐regulated kinases; PI3K, phosphatidylinositide 3‐kinases; mTOR, mammalian target of rapamycin; PDK1, 3‐phosphoinositide‐dependent protein kinase‐1; AP‐1, Activator protein 1; EMT, epithelial‐mesenchymal transition; NFAT, Nuclear factor of activated T‐cells; IL‐2, Interleukin‐2; DNMT, DNA methyltransferase. [Color figure can be viewed at wileyonlinelibrary.com]
Paper: Molecular mechanisms of resistance to CDK4/6 inhibitors in breast cancer: A review. Kamal Pandey, et al. Int J Cancer. 2019 Sep 1;145(5):1179-1188. PMC6767051, F2
Pathway figure: Cell cycle‐non specific mechanisms for the resistance to CDK4/6 inhibitors
